# COL24A1
Organism: Homo sapiens
Identifier: Q17RW2
Protein name: Collagen alpha-1(XXIV) chain

Regulation collected from pathway and interaction resources:
1. Signalling regulators without a cited paper, each activates COL24A1: ATF2, JUN [Wang]
2. AR (Androgen receptor) regulates transcription of COL24A1 [HTRIdb; PMID 20610535]
3. FOXP3 (Forkhead box protein P3) regulates transcription of COL24A1 [HTRIdb; PMID 20554955]
4. hsa-miR-196a-5p targets the mRNA of COL24A1 [miRTarBase; PMID 33469841]
5. Binding partners, no direction known: APPBP2 [HuRI, IntAct; PMID 25416956, 32296183]

Intercellular roles and location: ecm, extracellular, intracellular, ligand, secreted